Reaction: (Z)-1-(L-cysteinylglycin-S-yl)-N-hydroxy-omega-(methylsulfanyl)octan-1-imine + H2O = (Z)-1-(L-cystein-S-yl)-N-hydroxy-omega-(methylsulfanyl)octan-1-imine + glycine
Mass and charge balanced.
Compounds:
- (Z)-1-(L-cysteinylglycin-S-yl)-N-hydroxy-omega-(methylsulfanyl)octan-1-imine (MNXM10455; metacycM:CPD-12403), C14H27N3O4S2, charge 0, SMILES CSCCCCCCC/C(=N/O)SC[C@H]([NH3+])C(=O)NCC(=O)[O-]
- H2O (WATER; mnx:WATER), H2O, charge 0, SMILES [H]O[H]
- (Z)-1-(L-cystein-S-yl)-N-hydroxy-omega-(methylsulfanyl)octan-1-imine (MNXM12913; metacycM:CPDQT-409), C12H24N2O3S2, charge 0, SMILES CSCCCCCCC/C(=N/O)SC[C@H]([NH3+])C(=O)[O-]
- glycine (MNXM29; chebi:57305), C2H5NO2, charge 0, SMILES [NH3+]CC(=O)[O-]

The same reaction in each source database:
- MetaCyc: (Z)-1-(L-cysteinylglycin-S-yl)-N-hydroxy-omega-(methylsulfanyl)octan-1-imine + H2O => (Z)-1-(L-cystein-S-yl)-N-hydroxy-omega-(methylsulfanyl)octan-1-imine + glycine
- ModelSEED: H2O + 8-methylthiooctylhydroximoyl-cysteinylglycine = Glycine + S-8-methylthiooctylhydroximoyl-L-cysteine

Names: cysteinylglycine-S-conjugate dipeptidase
EC numbers: 3.4.13.23 (cysteinylglycine-S-conjugate dipeptidase)
Source identifiers: MetaCyc RXN-19590, ModelSEED rxn47990
MetaNetX MNXR187749
